Pathway figure: Apium graveolens-associated Aspergillus sp.: metabolomic profiling and anti-MRSA potential supported by in silico studies
Paper: Apium graveolens-associated Aspergillus sp.: metabolomic profiling and anti-MRSA potential supported by in silico studies. Alshymaa Abdel-Rahman Gomaa, et al. Microb Cell Fact. 2025;24(NA). PMC11889860, F6
Text mining of the figure suggests these Homo sapiens genes: TNF, CD5, CD2, CXCL10, IL15, IL6, LIF, TRADD, CYLD, FADD, CASP3, NOD2, XIAP, MLKL, C2, FOS, JUN, MMP3, MMP1, EDN1, SELE

Caption: Modulation of TNF signaling pathway against MRSA
